MAS-related
Organism: Homo sapiens
Source: HPMR, subsubclass

Members (8):
MAS1L, MRGPRD, MRGPRE, MRGPRF, MRGPRX1, MRGPRX2, MRGPRX3, MRGPRX4